Kinetic measurements of one enzymatic reaction
Escherichia coli: kojibiose phosphorylase (EC 2.4.1.230), ycjT (P77154). Source: Discovery of a Kojibiose Phosphorylase in Escherichia coli K-12 (PMID 29684280).
  forward direction; rate law Michaelis-Menten; recombinant; 30 °C; concentration(unknown compound) 1e-06 M, concentration(beta-D-Glucose 1-phosphate) 0.008 M, kcat 1.3 ± 0.4 s^-1, kcat/Km(L-Iditol) 92 ± 1 M^-1 s^-1, Km(L-Iditol) 0.014 ± 0.001 M

Reaction: beta-D-Glucose 1-phosphate + L-Iditol <-> Phosphate + alpha-(1,2)-D-Glucose-L-iditol (SABIO-RK)